# Nkx6-1 (NK6 homeobox 1)

Organism: Mus musculus
Source: TRRUST v2
Content: regulatory links found by sentence-based text mining and checked by hand

Activated targets (1):
- Mafa (MAF bZIP transcription factor A): PMID 20584984
